Leu_leader regulon
Edwardsiella tarda EIB202, RegPrecise 3

Biological process: Branched-chain amino acid biosynthesis
Regulator family: RF00512
Regulog: Leu_leader - Enterobacteriales
Regulator type: RNA regulatory element
Size: 4 genes in 1 operons
Method: comparative genomics reconstruction; positions are relative to the first gene's start codon

Regulated operons:
- leuA-leuB-leuC-leuD. Element: GCTAGAATTCACCCA... at -108 (score 31.7). Genes: leuA (ETAE_0621): 2-isopropylmalate synthase (EC 2.3.3.13); leuB (ETAE_0620): 3-isopropylmalate dehydrogenase (EC 1.1.1.85); leuC (ETAE_0619): 3-isopropylmalate dehydratase large subunit (EC 4.2.1.33); leuD (ETAE_0618): 3-isopropylmalate dehydratase small subunit (EC 4.2.1.33).
